Pathway figure: Outline of main altered pathways in pancreatic neuroendocrine tumours
Paper: Genomic landscape of pancreatic neuroendocrine tumours: the International Cancer Genome Consortium. Andrea Mafficini, et al. J Endocrinol. 2018 Mar;236(3):R161-R167. PMC5811627, Figure 1
Automatic matches of the figure's words to Homo sapiens gene names (unchecked): MTOR, DAXX, ATRX, PSPN, CHEK2, PTEN, MEN1, BRCA1, BRCA2, DEPDC5, PALB2, TSC2, TSC1, RAD51, SETD2, MUTYH, KMT2C, ARID2, FLI1, SMARCA4, EWSR1, BEND2, VHL

Caption: Outline of main altered pathways in pancreatic neuroendocrine tumours. The scheme merges data from the literature and published data of the International Cancer Genome Consortium (ICGC). Pathway members whose genetic alteration has been proven are shaded in red, approved targeted drugs are shaded in orange. MEN1 interacts and modulates all core pathways acting as a hub gene. DAXX/ATRX also cooperate with the other genes of the chromatin remodeling complexes. DAXX modulates PTEN distribution between the nucleus and the cytoplasm (), and the modulation of DAXX by PTEN has been reported soon after publication of the ICGC data ().
